Pathway figure: Therapeutic mechanism of ST909 in the rat model of ischemic brain injury
Paper: Study on the Efficacy and Pharmacological Mechanism of Innate Immune STING Pathway Regulators in the Treatment of Ischemic Brain Injury. Chang Liu, et al. Pharmaceuticals (Basel). 2025 Dec;18(12). PMC12735853, F12
Possible Homo sapiens genes, matched automatically to the figure's text: IRF3, BDNF, GDNF, NGF

Caption: Therapeutic mechanism of ST909 in the rat model of ischemic brain injury. During the recovery phase of ischemic brain injury, ST909 activates the STING/IRF3 pathway. On the one hand, it releases IFN-β, promoting angiogenesis and oxidative stress resistance. On the other hand, phosphorylated IRF3 activates the PI3K/Akt pathway under hypoxia, regulating the balance of M1/M2 ratios and promoting microglial polarization toward the anti-inflammatory M2 phenotype. M2 microglia secrete anti-inflammatory factors (e.g., IL-4 and IL-10), suppressing inflammatory responses and protecting healthy neural tissue. Secondly, M2-polarized microglia are activated and rapidly migrate to the infarct core and penumbra, engulfing damaged neurons and cellular debris, reducing local inflammation, and thereby restoring neuronal function. Furthermore, M2 microglia upregulate neurotrophic factors (e.g., BDNF), enhancing axonal regeneration and facilitating the repair and functional remodeling of injured neurons. Created in BioRender. Klyz, T. (2025) https://app.biorender.com/illustrations/69135c578eaccb8534812aeb?slideId=ad990900-8f7b-41e7-998e-06600f1ffad4
